EC 1.14.14.44: phenylacetaldehyde oxime monooxygenase

Other names: CYP71AN24
Class: Oxidoreductases (EC 1.-.-.-) > Acting on paired donors, with incorporation or reduction of molecular oxygen. The oxygen incorporated need not be derived from O2 (EC 1.14.-.-) > With reduced flavin or flavoprotein as one donor, and incorporation of one atom of oxygen (EC 1.14.14.-)
Reaction catalysed:
- (E)-phenylacetaldehyde oxime + reduced [NADPH--hemoprotein reductase] + O2 = (R)-mandelonitrile + oxidized [NADPH--hemoprotein reductase] + 2 H2O + H(+)
Rhea reactions: (E)-phenylacetaldehyde oxime + reduced [NADPH--hemoprotein reductase] + O2 = (R)-mandelonitrile + oxidized [NADPH--hemoprotein reductase] + 2 H2O + H(+) (RHEA:52156)
Comments:
- Involved in the biosynthesis of the cyanogenic glucosides (R)-prunasin and (R)-amygdalin.
- It catalyzes three different activities - isomerization of the (E) isomer to the (Z) isomer, dehydration, and C-hydroxylation.
Cofactors recorded on its proteins: heme (1)

Swiss-Prot proteins (1 in 1 organisms):
- Prunus mume (Japanese apricot) (Armeniaca mume): CYP71AN24 (A0A068Q609)
